Automatic matches of the figure's words to Homo sapiens gene names (unchecked): DESI1, SLC35G1, RAB8A, DVL1, DVL1P1, DVL2, DVL3, BMP1, PRCP, PGPEP1, FZD1, FZD10, FZD2, FZD3, FZD4, FZD5, FZD6, FZD7, FZD8, FZD9, WNT1, WNT2, WNT2B, WNT3, WNT3A, WNT4, WNT6, WNT7A, WNT7B, WNT8A, WNT8B, WNT9A, WNT9B, WNT10A, WNT10B, WNT11, WNT16, WNT5A, WNT5B

Caption: Cilial PCP signaling pathway. Fuzzy arbitrates the relative activity of canonical and noncanonical (PCP) Wnt pathways and transports Dvl to the cilium via Rab8(+) vesicular traffic. Rab8 and Dvl2 must be recruited by Fuzzy to the polarized trafficking route in ciliated cells for both molecules to reach the primary cilium. Dvl2, which is intracellularly accessible for canonical Wnt signaling, is reduced by sequestering it into vesicles. Dvl2 orchestrates basal body polarization and promotes PCP signaling at the cilium of wild-type cells. Without Fuzzy, ciliogenesis is hampered, Dvl2 recruitment to the basal bodies is impaired, and the Rab8-trafficking route is interfered with
Paper: Planar Cell Polarity Signaling: Coordinated Crosstalk for Cell Orientation. Sandeep Kacker, et al. J Dev Biol. 2024 Jun;12(2). PMC11130840, F2
Pathway figure: Cilial PCP signaling pathway
